Organism: Homo sapiens
Source: HPMR, functional category of intercellular communication
Parent category: receptor

Members (3):
1. ADGRB1, ADGRB2, ADGRB3

Category: angiogenesis inhibitor receptor 7tm b